Organism: Neisseria meningitidis serogroup C / serotype 2a (strain ATCC 700532 / DSM 15464 / FAM18)

Member: Fructose-1,6-bisphosphatase class 1, gene fbp (NMC1022), UniProt A1KTU6, EC 3.1.3.11
  beta-D-fructose 1,6-bisphosphate + H2O = beta-D-fructose 6-phosphate + phosphate [RHEA:11064]
  Cofactors: Mg(2+)
  Location: Cytoplasm
  Evidence for the pathway: by sequence model

Pathway: gluconeogenesis (carbohydrate biosynthesis) in Neisseria meningitidis serogroup C / serotype 2a (strain ATCC 700532 / DSM 15464 / FAM18).
